A mathematical model (Homo sapiens)

Compartments: cell (size 1) GO:0005623

Species
- Retinoblastoma_protein: symbol Rb; initial 0; UniProt Q08999 RBL2. (AU) hypo-phosphorylated Rb
- Retinoblastoma_protein_hyperphosphorylated: symbol pRb; initial 5; UniProt Q08999 RBL2. (AU) hyper-phosphorylated Rb
- E2f_active: symbol E2f; initial 0; UniProt Q01094 E2F1. (AU) free, active E2F
- Retinoblastoma_protein_E2f_complex_inactive: symbol RbE2f; initial 0; UniProt Q08999 RBL2; GO:0032991; UniProt Q01094 E2F1. (AU) Rb:E2F complexes (inactive)
- Emi1: symbol E1; initial 0; UniProt Q9UKT4 FBXO5. (AU) free Emi1
- Cdh1_C_APC_active: symbol C1; initial 0; GO:0005680. (AU) free, active APC/C^Cdh1
- C_Cdh1_APC_phosphorylated_inactive: symbol pC1; initial 1; GO:0005680. (AU) phosphorylated APC/C^Cdh1 (inactive)
- Emi1_C_Cdh1_complex_inactive: symbol E1C1; initial 0; UniProt Q9UKT4 FBXO5; GO:0032991; GO:0005680. (AU) Emi1:APC/C^Cdh1 complexes (inactive) ; Emi1 is an APC_C_Cdh1 inhibitator
- P21: initial 0.6; UniProt P38936 CDKN1A. (AU) free p21
- CyclinE_Cdk2_active: symbol Ce; initial 0.5; UniProt P24941 CDK2; GO:0032991; UniProt P24864 CCNE1. (AU) free, active CycE:Cdk2
- CyclinA_Cdk2: symbol Ca; initial 1.2; UniProt P24941 CDK2; UniProt P20248 CCNA2; GO:0032991. (AU) free, active CycA:Cdk2
- CyclinE_Cdk2_P21_complex_inactive: symbol CeP21; initial 0; UniProt P24941 CDK2; UniProt P24864 CCNE1; GO:0032991. (AU) CycE:Cdk2:p21 complexes (inactive)
- CyclinA_Cdk2_P21_complex_inactive: symbol CaP21; initial 0; UniProt P20248 CCNA2; UniProt P38936 CDKN1A; GO:0032991; UniProt P24941 CDK2. (AU) CycA:Cdk2:p21 complexes (inactive)
- Pcna_nuclear_active: symbol aPcna; initial 0.5; UniProt P12004 PCNA. (AU) active, nuclear PCNA
- PCNA_Nuclear_inactive: symbol iPcna; initial 0; UniProt P12004 PCNA. (AU) inactive, nuclear PCNA
- Pre_Replication_complex: symbol Rc; initial 1; NCIT:C28685. (AU) pre-replication complexes
- Pre_Replication_complex_primed: symbol pRc; initial 0; NCIT:C28685. (AU) primed replication complexes
- Pre_Replication_complex_active: symbol aRc; initial 0; NCIT:C28685. (AU) active replication complexes
- Pre_Replication_complex_inactive: symbol iRc; initial 0; NCIT:C28685. (AU) inactive replication complexes
- Dna: initial 0; NCIT:C449. (AU) DNA
- P53: initial 0; UniProt P04637 TP53. (AU) p53 transcription factor
- Dna_damage: symbol Dam; initial 0; NCIT:C449. (AU) DNA damage
- Activity_probe_of_APC_C_Cdh1: symbol Pr; initial 0.5. (AU) APC/C^Cdh1 activity probe
- Retinoblastoma_protein_total: symbol tRb; initial 5; fixed; UniProt Q08999 RBL2. (AU) total Rb protein
- E2f_total: symbol tE2f; initial 0; fixed; UniProt Q01094 E2F1. (AU) total E2F protein
- Emi1_total: symbol tE1; initial 0; fixed; UniProt Q9UKT4 FBXO5. (AU) total Emi1 protein
- C_Cdh1_APC_total: symbol tC1; initial 1; fixed; GO:0005680. (AU) total APC/C^Cdh1 protein ; APC/C^Cdh1 protein ubiquitin E3 ligase that is active
- CyclinE_Cdk2_total: symbol tCe; initial 0.5; fixed; UniProt P24941 CDK2; GO:0032991; UniProt P24864 CCNE1. (AU) total CycE:Cdk2
- CyclinA_Cdk2_total: symbol tCa; initial 1.2; fixed; UniProt P20248 CCNA2; GO:0032991; UniProt P24941 CDK2. (AU) total CycA:Cdk2
- P21_total: symbol tP21; initial 0.6; fixed; UniProt P38936 CDKN1A. (AU) total p21 protein

Reactions
1. Phosphorylation of Rb: Retinoblastoma_protein => Retinoblastoma_protein_hyperphosphorylated
   modifiers: CyclinE_Cdk2_active (raises the rate), CyclinA_Cdk2 (raises the rate)
   rate = Cell * rPhRb_1(Ca, Cd, Ce, Rb, kPhRbCa, kPhRbCd, kPhRbCe)
   GO:0006468
2. Phosphorylation Rb in Rb:E2F complexes: Retinoblastoma_protein_E2f_complex_inactive => Retinoblastoma_protein_hyperphosphorylated + E2f_active
   modifiers: CyclinE_Cdk2_active (raises the rate), CyclinA_Cdk2 (raises the rate)
   rate = Cell * rPhRb_2(Ca, Cd, Ce, RbE2f, kPhRbCa, kPhRbCd, kPhRbCe)
   GO:0006468
3. Dephosphorylation of Rb: Retinoblastoma_protein_hyperphosphorylated => Retinoblastoma_protein
   rate = Cell * kDpRb * pRb
4. Synthesis of E2F: (nothing) => E2f_active
   modifier: E2f_active
   rate = Cell * rSyE2f_1(E2f, jSyE2f, kSyE2f, kSyE2fE2f)
   NCIT:C61408
5. Degradation of E2F: E2f_active => (nothing)
   rate = Cell * kDeE2f * E2f
6. Degradation of E2F in Rb:E2F complexes: Retinoblastoma_protein_E2f_complex_inactive => Retinoblastoma_protein
   rate = Cell * kDeE2f * RbE2f
7. Association/dissociation of Rb and E2F: Retinoblastoma_protein + E2f_active <=> Retinoblastoma_protein_E2f_complex_inactive
   rate = Cell * (kAsRbE2f * Rb * E2f - kDsRbE2f * RbE2f)
8. Synthesis of p21: (nothing) => P21
   modifier: P53 (raises the rate)
   rate = Cell * rSyP21_1(P53, kSyP21, kSyP21P53)
   NCIT:C61408
9. Synthesis of CycE: E2f_active => E2f_active + CyclinE_Cdk2_active
   rate = Cell * kSyCe * E2f
   NCIT:C61408
10. Synthesis of CycA: E2f_active => E2f_active + CyclinA_Cdk2
   rate = Cell * kSyCa * E2f
   NCIT:C61408
11. Association/dissociation of CycE:Cdk2 and p21: CyclinE_Cdk2_active + P21 <=> CyclinE_Cdk2_P21_complex_inactive
   rate = Cell * (kAsCyP21 * Ce * P21 - kDsCyP21 * CeP21)
12. Association/dissociation of CycA:Cdk2 and p21: CyclinA_Cdk2 + P21 <=> CyclinA_Cdk2_P21_complex_inactive
   rate = Cell * (kAsCyP21 * Ca * P21 - kDsCyP21 * CaP21)
13. Degradation of p21 in CycE:Cdk2:p21 complexes: CyclinE_Cdk2_P21_complex_inactive => CyclinE_Cdk2_active
   modifiers: CyclinE_Cdk2_active, CyclinA_Cdk2 (raises the rate), Pre_Replication_complex_active (raises the rate)
   rate = Cell * rDeP21_1(Ca, Cdt2, Ce, CeP21, Skp2, aRc, kDeP21, kDeP21Cy, kDeP21aRc)
14. Degradation of p21 in CycA:Cdk2:p21 complexes: CyclinA_Cdk2_P21_complex_inactive => CyclinA_Cdk2
   modifiers: CyclinE_Cdk2_active (raises the rate), CyclinA_Cdk2, Pre_Replication_complex_active (raises the rate)
   rate = Cell * rDeP21_2(Ca, CaP21, Cdt2, Ce, Skp2, aRc, kDeP21, kDeP21Cy, kDeP21aRc)
15. Degradation of CycE in CycE:Cdk2 complexes: CyclinE_Cdk2_active => (nothing)
   modifier: CyclinA_Cdk2 (raises the rate)
   rate = Cell * rDeCe_1(Ca, Ce, kDeCe, kDeCeCa)
16. Degradation of CycE in CycE:Cdk2:p21 complexes: CyclinE_Cdk2_P21_complex_inactive => P21
   modifier: CyclinA_Cdk2 (raises the rate)
   rate = Cell * rDeCe_2(Ca, CeP21, kDeCe, kDeCeCa)
17. Degradation of CycA in CycA:Cdk2 complexes: CyclinA_Cdk2 => (nothing)
   modifier: Cdh1_C_APC_active (raises the rate)
   rate = Cell * rDeCa_1(C1, Ca, kDeCa, kDeCaC1)
18. Degradation of CycA in CycA:Cdk2:p21 complexes: CyclinA_Cdk2_P21_complex_inactive => P21
   modifier: Cdh1_C_APC_active (raises the rate)
   rate = Cell * rDeCa_2(C1, CaP21, kDeCa, kDeCaC1)
19. Degradation of free p21: P21 => (nothing)
   modifiers: CyclinE_Cdk2_active (raises the rate), CyclinA_Cdk2 (raises the rate), Pre_Replication_complex_active (raises the rate)
   rate = Cell * rDeP21_3(Ca, Cdt2, Ce, P21, Skp2, aRc, kDeP21, kDeP21Cy, kDeP21aRc)
20. Synthesis of Emi1: E2f_active => E2f_active + Emi1
   rate = Cell * kSyE1 * E2f
   NCIT:C61408
21. Degradation of Emi1: Emi1 => (nothing)
   rate = Cell * kDeE1 * E1
22. Association/dissociation of Emi1:APC/C^Cdh1 complexes: Emi1 + Cdh1_C_APC_active <=> Emi1_C_Cdh1_complex_inactive
   rate = Cell * (kAsE1C1 * E1 * C1 - kDsE1C1 * E1C1)
23. Degradation of Emi1 in Emi1:APC/C^Cdh1 complexes: Emi1_C_Cdh1_complex_inactive => Cdh1_C_APC_active
   rate = Cell * kDeE1C1 * E1C1
24. Phosphorylation of free APC/C^Cdh1: Cdh1_C_APC_active => C_Cdh1_APC_phosphorylated_inactive
   modifiers: CyclinE_Cdk2_active (raises the rate), CyclinA_Cdk2 (raises the rate)
   rate = Cell * rPhC1_1(C1, Ca, Ce, kPhC1, kPhC1Ca, kPhC1Ce)
   GO:0006468
25. Phosphorylation of APC/C^Cdh1 in Emi1:APC/C^Cdh1 complexes: Emi1_C_Cdh1_complex_inactive => Emi1 + C_Cdh1_APC_phosphorylated_inactive
   modifiers: CyclinE_Cdk2_active (raises the rate), CyclinA_Cdk2 (raises the rate)
   rate = Cell * rPhC1_2(Ca, Ce, E1C1, kPhC1, kPhC1Ca, kPhC1Ce)
   GO:0006468
26. Dephosphorylation of APC/C^Cdh1: C_Cdh1_APC_phosphorylated_inactive => Cdh1_C_APC_active
   rate = Cell * kDpC1 * pC1
27. Nuclear import of active PCNA: (nothing) => Pcna_nuclear_active
   rate = Cell * Constant_flux__irreversible(kImPc)
   GO:0051170
28. Nuclear export of active PCNA: Pcna_nuclear_active => (nothing)
   rate = Cell * kExPc * aPcna
   GO:0051168
29. Nuclear export of inactive PCNA: PCNA_Nuclear_inactive => P21
   rate = Cell * kExPc * iPcna
   GO:0051168
30. Association/dissociation of PCNA and p21: Pcna_nuclear_active + P21 <=> PCNA_Nuclear_inactive
   rate = Cell * (kAsPcP21 * aPcna * P21 - kDsPcP21 * iPcna)
31. Degradation of p21 in PCNA:p21 complexes: PCNA_Nuclear_inactive => Pcna_nuclear_active
   modifiers: CyclinE_Cdk2_active (raises the rate), CyclinA_Cdk2 (raises the rate), Pre_Replication_complex_active (raises the rate)
   rate = Cell * rDeP21_4(Ca, Cdt2, Ce, Skp2, aRc, iPcna, kDeP21, kDeP21Cy, kDeP21aRc)
32. Association/dissociation of active PCNA and replication complexes: Pcna_nuclear_active + Pre_Replication_complex_primed <=> Pre_Replication_complex_active
   rate = Cell * (kAsRcPc * aPcna * pRc - kDsRcPc * aRc)
33. Association/dissociation of inactive PCNA and replication complexes: PCNA_Nuclear_inactive + Pre_Replication_complex_primed <=> Pre_Replication_complex_inactive
   rate = Cell * (kAsRcPc * iPcna * pRc - kDsRcPc * iRc)
34. Phosphorylation/priming of replication complexes: Pre_Replication_complex => Pre_Replication_complex_primed
   modifiers: CyclinE_Cdk2_active (raises the rate), CyclinA_Cdk2 (raises the rate)
   rate = Cell * rPhRc_1(Ca, Ce, Rc, jCy, kPhRc, n)
   GO:0006468
35. Dephosphorylation of replication complexes: Pre_Replication_complex_primed => Pre_Replication_complex
   rate = Cell * kDpRc * pRc
36. Association/dissociation of p21 and replication complexes: Pre_Replication_complex_active + P21 <=> Pre_Replication_complex_inactive
   rate = Cell * (kAsPcP21 * aRc * P21 - kDsPcP21 * iRc)
37. Degradation of p21 in inactive replication complexes: Pre_Replication_complex_inactive => Pre_Replication_complex_active
   modifiers: CyclinE_Cdk2_active (raises the rate), CyclinA_Cdk2 (raises the rate), Pre_Replication_complex_active
   rate = Cell * rDeP21_5(Ca, Cdt2, Ce, Skp2, aRc, iRc, kDeP21, kDeP21Cy, kDeP21aRc)
38. Dissassembly of RC: Pre_Replication_complex => (nothing)
   modifier: Dna
   rate = Cell * rDsRc_1(Dna, Rc)
39. Dissassembly of pRC: Pre_Replication_complex_primed => (nothing)
   modifier: Dna
   rate = Cell * rDsRc_2(Dna, pRc)
40. Dissassembly of aRC: Pre_Replication_complex_active => Pcna_nuclear_active
   modifier: Dna
   rate = Cell * rDsRc_3(Dna, aRc)
   NCIT:C52475
41. Dissassembly of iRC: Pre_Replication_complex_inactive => PCNA_Nuclear_inactive
   modifier: Dna
   rate = Cell * rDsRc_4(Dna, iRc)
   NCIT:C52475
42. Synthesis of DNA: Pre_Replication_complex_active => Pre_Replication_complex_active + Dna
   rate = Cell * kSyDna * aRc
   NCIT:C61408
43. Synthesis of p53: (nothing) => P53
   rate = Cell * Constant_flux__irreversible(kSyP53)
   NCIT:C61408
44. Degradation of p53: P53 => (nothing)
   modifier: Dna_damage (lowers the rate)
   rate = Cell * rDeP53_1(Dam, P53, jP53, kDeP53)
45. Induction of DNA damage: (nothing) => Dna_damage
   rate = Cell * Constant_flux__irreversible(kGeDam)
   NCIT:C16507
46. Induction of DNA damage by replication: Pre_Replication_complex_active => Pre_Replication_complex_active + Dna_damage
   rate = Cell * kGeDamArc * aRc
   NCIT:C16507
47. Synthesis of APC/C^Cdh1 activity probe: (nothing) => Activity_probe_of_APC_C_Cdh1
   rate = Cell * Constant_flux__irreversible(kSyPr)
   NCIT:C61408
48. Degradation of APC/C^Cdh1 activity probe: Activity_probe_of_APC_C_Cdh1 => (nothing)
   modifier: Cdh1_C_APC_active (raises the rate)
   rate = Cell * rDePr_1(C1, Pr, kDeCaC1, kDePr)
49. Repair of DNA damage: Dna_damage => (nothing)
   modifier: P53 (raises the rate)
   rate = Cell * rReDam_1(Dam, P53, jDam, kReDam, kReDamP53)
   GO:0006281

Rules and equations
- tRb = Rb + pRb + RbE2f
- tE2f = E2f + RbE2f
- tE1 = E1 + E1C1
- tC1 = C1 + pC1 + E1C1
- tCe = Ce + CeP21
- tCa = Ca + CaP21
- tP21 = P21 + CeP21 + CaP21 + iPcna + iRc

Functions
- Constant_flux__irreversible(v) = v
- rPhRb_2(Ca, Cd, Ce, RbE2f, kPhRbCa, kPhRbCd, kPhRbCe) = (kPhRbCd * Cd + kPhRbCe * Ce + kPhRbCa * Ca) * RbE2f
- rSyE2f_1(E2f, jSyE2f, kSyE2f, kSyE2fE2f) = kSyE2f + kSyE2fE2f * E2f / (jSyE2f + E2f)
- rDeP21_1(Ca, Cdt2, Ce, CeP21, Skp2, aRc, kDeP21, kDeP21Cy, kDeP21aRc) = (kDeP21 + kDeP21Cy * Skp2 * (Ce + Ca) + kDeP21aRc * Cdt2 * aRc) * CeP21
- rDeP53_1(Dam, P53, jP53, kDeP53) = kDeP53 / (jP53 + Dam) * P53
- rDeCa_2(C1, CaP21, kDeCa, kDeCaC1) = (kDeCa + kDeCaC1 * C1) * CaP21
- rDeP21_5(Ca, Cdt2, Ce, Skp2, aRc, iRc, kDeP21, kDeP21Cy, kDeP21aRc) = (kDeP21 + kDeP21Cy * Skp2 * (Ce + Ca) + kDeP21aRc * Cdt2 * aRc) * iRc
- rPhRb_1(Ca, Cd, Ce, Rb, kPhRbCa, kPhRbCd, kPhRbCe) = (kPhRbCd * Cd + kPhRbCe * Ce + kPhRbCa * Ca) * Rb
- rSyP21_1(P53, kSyP21, kSyP21P53) = kSyP21 + kSyP21P53 * P53
- rPhC1_1(C1, Ca, Ce, kPhC1, kPhC1Ca, kPhC1Ce) = (kPhC1 + kPhC1Ce * Ce + kPhC1Ca * Ca) * C1
- rDeP21_3(Ca, Cdt2, Ce, P21, Skp2, aRc, kDeP21, kDeP21Cy, kDeP21aRc) = (kDeP21 + kDeP21Cy * Skp2 * (Ce + Ca) + kDeP21aRc * Cdt2 * aRc) * P21
- rDsRc_3(Dna, aRc) = {0 if Dna < 1; otherwise {1 * aRc if Dna > 1; otherwise 0.5 * aRc}}
- rDeCe_2(Ca, CeP21, kDeCe, kDeCeCa) = (kDeCe + kDeCeCa * Ca) * CeP21
- rDeCe_1(Ca, Ce, kDeCe, kDeCeCa) = (kDeCe + kDeCeCa * Ca) * Ce
- rReDam_1(Dam, P53, jDam, kReDam, kReDamP53) = (kReDam + kReDamP53 * P53 / (jDam + Dam)) * Dam
- rPhC1_2(Ca, Ce, E1C1, kPhC1, kPhC1Ca, kPhC1Ce) = (kPhC1 + kPhC1Ce * Ce + kPhC1Ca * Ca) * E1C1
- rDeP21_2(Ca, CaP21, Cdt2, Ce, Skp2, aRc, kDeP21, kDeP21Cy, kDeP21aRc) = (kDeP21 + kDeP21Cy * Skp2 * (Ce + Ca) + kDeP21aRc * Cdt2 * aRc) * CaP21
- rPhRc_1(Ca, Ce, Rc, jCy, kPhRc, n) = kPhRc * (Ce + Ca)^n / (jCy^n + (Ce + Ca)^n) * Rc
- rDeCa_1(C1, Ca, kDeCa, kDeCaC1) = (kDeCa + kDeCaC1 * C1) * Ca
- rDsRc_4(Dna, iRc) = {0 if Dna < 1; otherwise {1 * iRc if Dna > 1; otherwise 0.5 * iRc}}
- rDeP21_4(Ca, Cdt2, Ce, Skp2, aRc, iPcna, kDeP21, kDeP21Cy, kDeP21aRc) = (kDeP21 + kDeP21Cy * Skp2 * (Ce + Ca) + kDeP21aRc * Cdt2 * aRc) * iPcna
- rDsRc_1(Dna, Rc) = {0 if Dna < 1; otherwise {1 * Rc if Dna > 1; otherwise 0.5 * Rc}}
- rDePr_1(C1, Pr, kDeCaC1, kDePr) = (kDePr + kDeCaC1 * C1) * Pr
- rDsRc_2(Dna, pRc) = {0 if Dna < 1; otherwise {1 * pRc if Dna > 1; otherwise 0.5 * pRc}}

Parameters
Cd = 0.65; Skp2 = 1; Cdt2 = 1; kSyE2f = 0.03; kSyE2fE2f = 0.04; jSyE2f = 0.2; kAsRbE2f = 5; kDsRbE2f = 0.005; kDeE2f = 0.05; kPhRbCd = 0.2; kPhRbCe = 0.3; kPhRbCa = 0.3
kDpRb = 0.05; kSyE1 = 0.005; kDeE1C1 = 0.005; kDeE1 = 0.0005; kPhC1 = 0; kPhC1Ce = 0.01; kPhC1Ca = 1; kDpC1 = 0.05; kAsE1C1 = 10; kDsE1C1 = 0.01; kSyP21 = 0.002; kSyP21P53 = 0.008
kDeP21 = 0.0025; kDeP21Cy = 0.007; kDeP21aRc = 1; kSyCe = 0.01; kSyCa = 0.02; kAsCyP21 = 1; kDsCyP21 = 0.05; kDeCe = 0.004; kDeCa = 0.01; kDeCeCa = 0.015; kDeCaC1 = 2; kImPc = 0.003
kExPc = 0.006; kPhRc = 0.1; kDpRc = 0.05; jCy = 1.8; n = 6; kAsRcPc = 0.01; kDsRcPc = 0.001; kAsPcP21 = 100; kDsPcP21 = 0.01; kSyDna = 0.0093; kSyP53 = 0.05; kDeP53 = 0.05
jP53 = 0.01; kGeDam = 0.001; kGeDamArc = 0.012; kReDam = 0.001; kReDamP53 = 0.005; jDam = 0.5; kSyPr = 0.01; kDePr = 0.0001

This is Heldt2018 - Proliferation-quiescence decision in response to DNA damage (BioModels BIOMD0000000700).

Organism: Homo sapiens
Publication: PMID 29463760
Annotated as: GO:0051726, GO:0042769

Heldt2018 - Proliferation-quiescence decision in response to DNA damage
This model is described in the article:
A comprehensive model for the proliferation-quiescence decision in response to endogenous DNA damage in human cells.
Heldt FS, Barr AR, Cooper S, Bakal C, Novák B.
Proc. Natl. Acad. Sci. U.S.A. 2018 Feb; :
Abstract:
Human cells that suffer mild DNA damage can enter a reversible state of growth arrest known as quiescence. This decision to temporarily exit the cell cycle is essential to prevent the propagation of mutations, and most cancer cells harbor defects in the underlying control system. Here we present a mechanistic mathematical model to study the proliferation-quiescence decision in nontransformed human cells. We show that two bistable switches, the restriction point (RP) and the G1/S transition, mediate this decision by integrating DNA damage and mitogen signals. In particular, our data suggest that the cyclin-dependent kinase inhibitor p21 (Cip1/Waf1), which is expressed in response to DNA damage, promotes quiescence by blocking positive feedback loops that facilitate G1 progression downstream of serum stimulation. Intriguingly, cells exploit bistability in the RP to convert graded p21 and mitogen signals into an all-or-nothing cell-cycle response. The same mechanism creates a window of opportunity where G1 cells that have passed the RP can revert to quiescence if exposed to DNA damage. We present experimental evidence that cells gradually lose this ability to revert to quiescence as they progress through G1 and that the onset of rapid p21 degradation at the G1/S transition prevents this response altogether, insulating S phase from mild, endogenous DNA damage. Thus, two bistable switches conspire in the early cell cycle to provide both sensitivity and robustness to external stimuli.